NR1H3: pathway-derived functional interactions
Reactome functional interaction network. Organism: Homo sapiens.

NR1H3 acts on [activation] MYLIP, RPS27A, UBA52, UBB, UBC, VLDLR.
NR1H3 inhibits (-) and is acted on by [activation, inhibition, same complex, shared input] MED1, NCOA1.
NR1H3 inhibits (-) and is acted on by [activation, inhibition] CARM1, CHD9, CREBBP, HELZ2, NCOA2, NCOA6, PPARA, SMARCD3, TGS1.
NR1H3 is acted on by [activation, same complex] RXRA, TBL1X, TBL1XR1.
NR1H3 is acted on by [catalysis] HDAC4.
NR1H3 is acted on by [expression control] GABPA, PPARG, TAF1, TFAP2A, TFAP2C, YY1.
NR1H3 is functionally linked, without direction, to [same complex, shared input] EP300, GPS2, KDM1A, KDM1B, KDM3A, KDM4A, NCOR1, NCOR2, NRIP1.
NR1H3 is functionally linked, without direction, to [same complex] HDAC3, RXRB, RXRG.
NR1H3 is functionally linked, without direction, to [shared input] SUMO2, SUMO3, UBE2I.